Causal activity model. Organism: Mus musculus.

1. activity of Fkrp [PMID 20675713]
   is causally upstream of or within muscle structure development [PMID 20675713]
2. activity of Fkrp [PMID 20675713]
   is causally upstream of or within eye development [PMID 20675713]
3. activity of Fkrp [PMID 20675713]
   is causally upstream of or within brain development [PMID 20675713]
4. activity of Fkrp [PMID 20675713]
   is causally upstream of or within step 5 (glycoprotein biosynthetic process) [PMID 20675713]
5. glycoprotein biosynthetic process
6. activity of Fkrp [PMID 20675713]
   is causally upstream of or within central nervous system development [PMID 20675713]
7. activity of Fkrp [PMID 20675713]
   is causally upstream of or within neuron migration [PMID 20675713]

Gene products: Fkrp

Model: Fkrp mouse PMID:20675713